Signalling family: NKG2D signalling
Organism: Mus musculus
Source: CellChatDB v2

Ligand -> receptor pairs (+ joins subunits):
Ulbp1 -> Klrk1+Hcst (cell-cell contact; PMID 24223577)
Raet1e -> Klrk1+Hcst (cell-cell contact; PMID 10894171, 24223579)
Raet1c -> Klrk1+Hcst (cell-cell contact; PMID 10894171, 24223579)
Raet1b -> Klrk1+Hcst (cell-cell contact; PMID 10894171, 24223579)
Raet1a -> Klrk1+Hcst (cell-cell contact; PMID 10894171, 24223579)
Raet1d -> Klrk1+Hcst (cell-cell contact; PMID 10894171, 24223579)
H60a -> Klrk1+Hcst (cell-cell contact; PMID 10894171, 24223578)
H60b -> Klrk1+Hcst (cell-cell contact; PMID 10894171, 24223579)
H60c -> Klrk1+Hcst (cell-cell contact; PMID 10894171, 24223580)

Ligand-side genes: H60a; H60b (Histocompatibility antigen 60b); H60c (Histocompatibility antigen 60c); Raet1a (Retinoic acid early-inducible protein 1-alpha); Raet1b (Retinoic acid early-inducible protein 1-beta); Raet1c (Retinoic acid early-inducible protein 1-gamma); Raet1d (Retinoic acid early-inducible protein 1-delta); Raet1e (Retinoic acid early-inducible protein 1-epsilon); Ulbp1
Receptor genes: Hcst (Hematopoietic cell signal transducer); Klrk1 (NKG2-D type II integral membrane protein)